a [protein disulfide isomerase] with reduced L-cysteine residues (cpd48932) in ModelSEED biochemistry

formula C10H15N4O4R4S2, charge 1; SMILES *[NH2+][C@@H](CS)C(=O)N[C@@H](*)C(=O)N[C@@H](*)C(=O)N[C@@H](CS)C(*)=O

MetaCyc Reduced-Disulfide-Isomerases

Formed in:
- Protein-Red-Disulfides + a [protein disulfide isomerase] carrying a disulfide bond <=> Protein-Ox-Disulfides + a [protein disulfide isomerase] with reduced L-cysteine residues (rxn58003)
Consumed in:
- a [protein disulfide isomerase] with reduced L-cysteine residues + an [oxidized DsbD protein] <=> a [protein disulfide isomerase] carrying a disulfide bond + a [reduced DsbD protein] (rxn57441)